Pathway figure: Microbiota-gut-brain axis functions as a sophisticated bidirectional channel connecting the digestive system and the central nervous system
Paper: Gut microbiota as a novel target for treating anxiety and depression: from mechanisms to multimodal interventions. Zhang Ruohan, et al. Front Microbiol. 2025;16(NA). PMC12585160, F1
Automatic matches of the figure's words to Homo sapiens gene names (unchecked): HPSE, IL1A, IL1B, IL6, TNF, IRF6

Caption: The microbiota-gut-brain axis functions as a sophisticated bidirectional channel connecting the digestive system and the central nervous system. Complex biological pathways, including neural, endocrine, immune, and metabolic pathways, facilitate this dynamic interaction. SCFAs, Short-chain fatty acids; LPS, Lipopolysaccharide; IL-6, Interleukin-6; IL-1β, Interleukin-1β; TNF-α, Tumor necrosis factor-α
